PKP1: innate immunity interactions
Curated in InnateDB. Organism: Homo sapiens.

- BMI1 interacts with PKP1 (physical association). coimmunoprecipitation, epithelial cell, prostate gland, PMID 24457600; affinity chromatography technology, PMID 24457600
- SUZ12 interacts with PKP1 (physical association). anti bait coimmunoprecipitation, epithelial cell, prostate gland, PMID 24457600; affinity chromatography technology, PMID 24457600